Operon: ydeE
Species: Escherichia coli K-12 MG1655
Database: RegulonDB 14.5
Location: 1621332-1622519, forward strand
Promoter sequences: the transcription start is the capital letter

Genes in order:
1. ydeE (b1534): dipeptide exporter

Transcription units:
- ydeE; activated by Nac; repressed by GcvB. Weak evidence.
